Pathway: glycolysis
Organism: Rhodopseudomonas palustris (strain HaA2)

Class: Carbohydrate degradation

Sub-pathway: pyruvate from D-glyceraldehyde 3-phosphate
Step 4 of 5: Enolase, gene eno (RPB_2778), UniProt Q2IWD0, EC 4.2.1.11
  (2R)-2-phosphoglycerate = phosphoenolpyruvate + H2O [RHEA:10164]
  Cofactors: Mg(2+)
  Location: Cytoplasm. Secreted. Cell surface
  Evidence for the pathway: by sequence model
